A biochemical reaction

[Equation]
3'-Phosphoadenylyl sulfate + [Heparan sulfate]-glucosamine <=> Adenosine 3',5'-bisphosphate + [Heparan sulfate]-N-sulfoglucosamine

[Compounds]
  3'-Phosphoadenylyl sulfate (C00053, C10H15N5O13P2S)
  Adenosine 3',5'-bisphosphate (C00054, C10H15N5O10P2)
  [Heparan sulfate]-glucosamine (C17141, (C26H40N2O33S4)n)
  [Heparan sulfate]-N-sulfoglucosamine (C17142)

[Substrate-product pairs]
  3'-Phosphoadenylyl sulfate / Adenosine 3',5'-bisphosphate (RC00007)
  [Heparan sulfate]-glucosamine / [Heparan sulfate]-N-sulfoglucosamine (RC00630)

This reaction is 3'-phosphoadenylyl-sulfate:[heparan sulfate]-glucosamine N-sulfotransferase.
KEGG reaction R02122

[Enzymes]
  [heparan sulfate]-glucosamine N-sulfotransferase (EC 2.8.2.8)
